mannopine and agropine biosynthesis

Organisms with evidence: not recorded in this copy
Source: MetaCyc
The source copy stores no step order; order and directions below are inferred from shared metabolites.

Reaction steps:
1. aldehydo-D-glucose + L-glutamine => N-(1-deoxy-D-fructos-1-yl)-L-glutamine + H2O (RXN-22790; spontaneous)
2. reaction without a stored equation (RXN-23843)
3. reaction without a stored equation (RXN-23844)
4. aldehydo-D-glucose => D-glucopyranose (RXN-14408; spontaneous)

Identifier: PWY-8449
Pathway class: Opine Biosynthesis
Expected taxonomic range: Rhizobium/Agrobacterium group
